Riboflavin Metabolism in an organism that the file does not name
Subsystem of OptFlux repository model iCce806, a genome-scale metabolic model of an organism that the file does not name. It holds 9 reactions and 5 genes.

1. 3 4 Dihydroxy 2 butanone 4 phosphate (r_DB4PS)
   D Ribulose 5 phosphate => 3 4 dihydroxy 2 butanone 4 phosphate + Formate + H+  (cytosol)
   Genes: cce_1078

2. riboflavin_synthase (r_RBFSA), EC 2.5.1.9
   4 1 D Ribitylamino 5 aminouracil + 3 4 dihydroxy 2 butanone 4 phosphate => 6 7 Dimethyl 8 1 D ribityllumazine + 2 H2O + Phosphate  (cytosol)
   Genes: cce_4679

3. riboflavin_synthase (r_RBFSB), EC 2.5.1.9
   2 6 7 Dimethyl 8 1 D ribityllumazine => 4 1 D Ribitylamino 5 aminouracil + Riboflavin  (cytosol)
   Genes: cce_2342

4. riboflavin_kinase (r_RBFK), EC 2.7.1.26
   ATP + Riboflavin => ADP + Flavin mononucleotide + H+  (cytosol)
   Genes: cce_0957

5. FMN_adenylyltransferase (r_FMNAT), EC 2.7.7.2
   ATP + Flavin mononucleotide + H+ => FAD + Diphosphate  (cytosol)
   Genes: cce_0957

6. GTP cyclohydrolase II (r_GTPCII), EC 3.5.4.25
   GTP + 3 H2O => 2 5 Diamino 6 hydroxy 4 5 phosphoribosylamino pyrimidine + Formate + 2 H+ + Diphosphate  (cytosol)
   Genes: cce_1078

7. diaminohydroxyphosphoribosylaminopyrimidine_deaminase (r_DHPPDA2), EC 3.5.4.26
   2 5 Diamino 6 hydroxy 4 5 phosphoribosylamino pyrimidine + H2O + H+ => 5 Amino 6 5 phosphoribosylaminouracil + Ammonium  (cytosol)
   Genes: cce_3260

8. 5 amino 6 5 phosphoribosylaminouracil reductase (r_APRAUR), EC 1.1.1.193
   5 Amino 6 5 phosphoribosylaminouracil + H+ + Nicotinamide adenine dinucleotide phosphate reduced => 5 Amino 6 5 phosphoribitylaminouracil + Nicotinamide adenine dinucleotide phosphate  (cytosol)
   Genes: cce_3260

9. pyrimidine_phosphatase (r_PMDPHT)
   5 Amino 6 5 phosphoribitylaminouracil + H2O => 4 1 D Ribitylamino 5 aminouracil + Phosphate  (cytosol)

Genes: cce_3260, cce_1078, cce_0957, cce_4679, cce_2342